MNXR96116: Allantoate amidinohydrolase (decarboxylating)

Reaction: CO2 (MNXM13) + NH4(+) (MNXM729302) + Ureidoglycine (MNXM729986) = allantoate (MNXM584) + H2O (WATER)
Not balanced or not checked.
Compounds:
- CO2 (MNXM13; chebi:16526), CO2, charge 0, SMILES O=C=O
- NH4(+) (MNXM729302; chebi:28938), H4N, charge 1, SMILES [H][N+]([H])([H])[H]
- Ureidoglycine (MNXM729986; biggM:udg)
- allantoate (MNXM584; chebi:17536), C4H7N4O4, charge -1, SMILES NC(=O)NC(NC(N)=O)C(=O)[O-]
- H2O (WATER; mnx:WATER), H2O, charge 0, SMILES [H]O[H]
EC numbers: 3.5.3.9 (allantoate deiminase)

The same reaction in each source database:
- BiGG ATAH_co2 (Allantoate amidinohydrolase (decarboxylating)): CO2 CO2 + Ammonium + Ureidoglycine = H2O H2O + H+ + Allantoate
